MIR24-1 (Homo sapiens): relations recorded in Comparative Toxicogenomics Database
Gene-to-gene relations here were derived automatically, often by joining two papers through a shared chemical. They need not mean that one gene acts on the other.

MIR24-1 controls expression of DIO3 [PMID 37116683].
MIR24-1 is affected by 17beta-estradiol [PMID 22113133]; 2,2',4,4'-Tetrabromodiphenyl ether [PMID 37116683]; Arsenic Trioxide [PMID 21175813]; asbestos [PMID 21563230]; doxorubicin [PMID 26842497]; formaldehyde [PMID 21147603]; isoprene [PMID 31765140]; potassium bromate [PMID 30559759]; triclosan [PMID 30510588].